Curated chemical-gene interactions, Comparative Toxicogenomics Database
Organism: Rattus norvegicus

The compound results in decreased expression of mRNA:
- Ar, Fst (PMID 21818626)

The compound results in decreased secretion of protein:
- Lhb (PMID 21818626)

The compound results in increased expression of mRNA:
- Mstn (PMID 21818626)

Compound: Methandrostenolone (MeSH D008696)
